11-Aminoundecanoic acid
KEGG compound C19325

## Properties
Formula: C11H23NO2
Exact mass: 201.1729
Mol weight: 201.31

## Classification
Lipids > FA  Fatty acyls > FA01 Fatty Acids and Conjugates > FA0110 Amino fatty acids

## Cross-references
CAS: 2432-99-7
PubChem: 124489997
ChEBI: 82387
LIPIDMAPS: LMFA01100004
